A drug group

This drug group is Dextran.
KEGG drug group DG00180

[Members]
  D00060  Dextran 1 (USP); Dextran (INN)
  D02047  Dextran sulfate sodium (JAN)
  D02141  Iron dextran (USP)  <US>
  D03343  Dextran sulfate sodium sulfur 5 (JP19); Dextran sulfate sodium sulfur 18 (JP19)
  D06539  Dextran 40 (JP19/USP)  <US>
  D06540  Dextran 70 (JP19/USP)
  D06541  Dextran 75 (USAN)

[Comment]
  ATC code: B05AA05
